Organism: Homo sapiens
Category: Metabolite Pathway / Drug Action

Summary:
Losartan (also named Cozaar) is an active metabolite of angiotensin II receptor blockers (ARBs). Losartan competes with angiotensin II to bind type-1 angiotensin II receptor (AT1) in many tissues (e.g. vascular smooth muscle, the adrenal glands, etc.) to prevent increasing sodium, water reabsorption and peripheral resistance (that will lead to increasing blood pressure) via aldosterone secretion that is caused by angiotensin II. Therefore, action of losartan binding to AT1 will result in decreasing blood pressure. For more information on the effects of aldosterone on electrolyte and water excretion, refer to the description of the \spironolactone\:http://pathman.smpdb.ca/pathways/SMP00134/pathway or \triamterene\:http://pathman.smpdb.ca/pathways/SMP00132/pathway pathway, which describes the mechanism of direct aldosterone antagonists. Losartan is an effective agent for reducing blood pressure and may be used to treat essential hypertension and heart failure.

Proteins:
Gβ (GNB1, P62873); Angiotensinogen (AGT, P01019); Angiotensin-converting enzyme (ACE, P12821); Renin (REN, P00797); Guanine nucleotide-binding protein G(q) subunit alpha (GNAQ, P50148); Gγ (GNG2, P59768); Type-1 angiotensin II receptor (AGTR1, P30556)

Metabolites:
Angiotensin I; Angiotensin II; Guanosine diphosphate; Losartan

Reactions and transport:
1. Transport: Angiotensin-converting enzyme (ACE) => Angiotensin-converting enzyme (ACE)
2. Transport: Angiotensinogen (AGT) => Angiotensinogen (AGT)
3. Angiotensinogen (AGT) => Unknown + Angiotensin I; catalysed by Renin (REN); EC 3.4.23.15
4. Angiotensin I => Angiotensin II; catalysed by Angiotensin-converting enzyme (ACE)
5. Transport: Renin (REN) => Renin (REN)

Regulation:
Inhibition (-): Type-1 angiotensin II receptor (AGTR1) [Cell Membrane]; Losartan [Cell Membrane]; Losartan inhibition of Type-1 angiotensin II receptor
Angiotensin II activates (+) [Gαq:Guanosine diphosphate:Gβγ:Type-1 angiotensin II receptor]

Linked pathways:
Losartan inhibition of Type-1 angiotensin II receptor

References:
PMID 16029066, PMID 1378723, PMID 1543512, PMID 1567413, PMID 19078957, PMID 22307269, PMID 8825633, PMID 27108799, PMID 3095147, PMID 16710414, PMID 10833460, PMID 17974005

Pathway: Losartan Action Pathway (SMP0000162, PW000282)